Current relevance of hypoxia in head and neck cancer
Current relevance of hypoxia in head and neck cancer. Marius G. Bredell, et al. Oncotarget. 2016 Aug 2;7(31):50781-50804. PMC5226620, F2

. Hypoxic pathway possibly relates to smoking, leading to increased tumor aggressivity and poorer prognosis in HNC.

Candidate Homo sapiens genes, from OCR of the figure and alias matching: VEGFB, PGF, HIF1A, VEGFD, TP53, VEGFC, VEGFA
